# CLNK
Organism: Homo sapiens
Identifier: Q7Z7G1
Protein name: Cytokine-dependent hematopoietic cell linker

Regulation collected from pathway and interaction resources:
- EGFR (Epidermal growth factor receptor) acts on CLNK [DOMINO, PhosphoPoint, SPIKE; PMID 16273093]
- ERBB2 (Receptor tyrosine-protein kinase erbB-2) acts on CLNK [DOMINO, PhosphoPoint, SPIKE; PMID 16273093]
- AR (Androgen receptor) regulates transcription of CLNK [HTRIdb; PMID 20610535]

Intercellular roles and location: intracellular